Silymarin as a phytopharmaceutical agent: advances in mechanistic insights, formulation strategies, and pre-clinical applications
Silymarin as a phytopharmaceutical agent: advances in mechanistic insights, formulation strategies, and pre-clinical applications. Mahewish Sayyad, et al. Front Pharmacol. 2025 Nov 27;16(NA). PMC12695834, F4

Regulation of MAPK signalling (a) Inhibition of the MAPK–GPCR/ERK1/2 pathway: Silymarin inhibits extracellular signal-regulated kinase 1/2 (ERK1/2) phosphorylation, by attenuating cell proliferation and survival signals commonly associated with tumour growth; (b) Modulation of the MAPK–JNK pathway: Silymarin stops aberrant Janus kinase activation under stress conditions while simultaneously promoting apoptotic signalling in cancerous cells, leading to the selective induction of apoptosis

Candidate Homo sapiens genes, from OCR of the figure and alias matching: GBP2, FYN, SRC, FOS, MYC, JUN, ATF2, ELK1, TRAF2, TNF, CCL2, CASP8, CASP3, CASP7
